GDP-L-fucose biosynthesis II (from L-fucose)

Organism: Arabidopsis thaliana
Source: AraCyc 15.0

Steps:
1. L-fucopyranose + ATP => β-L-fucose 1-phosphate + ADP + H+ (EC 2.7.1.52; FUCOKINASE-RXN)
   enzyme: L-fucokinase, encoded by AT1G01220.1; Km ATP 450 µM, L-fucose 1000 µM; evidence: experimental, PMID 18199744. Note: The specific activity of recombinant FKGP for L-fucokinase was estimated at 0.17 unit/mg protein [PMID 18199744].  The kcat was 0.34 s^-1 using L-fucose and 0.38 s^-1 using ATP [PMID 18199744].
2. H+ + β-L-fucose 1-phosphate + GTP => GDP-β-L-fucose + diphosphate (EC 2.7.7.30; 2.7.7.30-RXN)
   enzyme: GDP-L-fucose pyrophosphorylase, encoded by AT1G01220.1; Km GDP-L-fucose 400 µM, diphosphate 180 µM, GTP 170 µM, β-L-fucose 1-phosphate 52 µM; evidence: experimental, PMID 18199744. Note: The specific activity of recombinant FKGP for GDP-L-Fuc pyrophosphorylase was estimated atat 0.71 unit/mg protein [PMID 18199744].  The kcat for substrates in the forward reaction was 0.1.59 s^-1 using β-L-fucose 1-phosphate and 1.82 s^-1 using GTP [PMID 18199744].  The kcat for substrates in the reverse reaction was 7.86 s^-1 using GDP-L-fucose and 8.02 s^-1 using diphosphate [PMID 18199744].

Genes (1): FKGP

Identifier: PWY-6
Synonyms: GDP-L-fucose biosynthesis (salvage pathway)
Pathway class: GDP-sugar Biosynthesis
Evidence: author statement, experimental
References: PMID 5704313

Summary:
General Information:

L-Fucose is an important monosaccharide found in a diverse array of organisms. It is a carbohydrate component of bacterial lipopolysaccharides, mammalian and plant glycoproteins (such as the human antigenic glycoproteins or glycolipids of erythrocyte membranes) and various plant cell wall polysaccharides. It is found in xyloglucans and rhamnogalacturonans I and II. Fucosylation is performed by fucosyltransferases which require the activated form GDP-L-fucose (GDP-Fuc) as the donor substrate.

The formation of UDP-Fuc occurs via two routes: a) a salvage pathway leading to the formation of UDP-Fuc from free L-fucose (this pathway), and b) a de novo synthesis route from GDP-D-mannose (GDP-L-fucose biosynthesis I (from GDP-D-mannose)). 

In plants, biosynthesis of GDP-L-fucose is thought to occur mainly through de novo synthesis. The primary role of the sugar salvage pathways is presumed to be in the recycling of sugars derived from the turnover of macromolecules such as polysaccharides, galactolipids and proteoglycans, which have sugar components. Although the presence of GDP-L-fucose pyrophosphorylase activity in sycamore cell cultures and corn roots has been suggested [PMID 5704313, 646802] no enzyme of this pathway have yet been described in plants.
